Olfr1467 (MGI:MGI:3031301)
Organism: Mus musculus
Type: Gene Ontology causal activity model

Annotated activities:
- Or5b113 acts causally upstream of or within G protein-coupled receptor signaling pathway [PMID 14611657]
- Or5b113 acts causally upstream of or within sensory perception of smell [PMID 14611657]
- Or5b113 has olfactory receptor activity [PMID 14611657]
Other statements:
- Or5b113 (located in membrane) [PMID 14611657]